Transport, Inner Membrane in Escherichia coli O111:H- str. 11128 (part 3 of 3)
Subsystem of iECO111_1330, a genome-scale metabolic model of Escherichia coli O111:H- str. 11128. It holds 322 reactions and 232 genes.

reaction | equation | compartment | EC | gene rule | PMID
PG140abcpp: Phosphatidylglycerol transport via ABC system (n-C14:0, periplasm) | ATP [cytosol] + H2O [cytosol] + Phosphatidylglycerol (ditetradecanoyl, n-C14:0) [cytosol] => ADP [cytosol] + H+ [cytosol] + Phosphatidylglycerol (ditetradecanoyl, n-C14:0) [periplasm] + Phosphate [cytosol] | several | - | msbA [ECO111_0982] | -
PG141abcpp: Phosphatidylglycerol transport via ABC system (n-C14:1, periplasm) | ATP [cytosol] + H2O [cytosol] + Phosphatidylglycerol (ditetradec-7-enoyl, n-C14:1) [cytosol] => ADP [cytosol] + H+ [cytosol] + Phosphatidylglycerol (ditetradec-7-enoyl, n-C14:1) [periplasm] + Phosphate [cytosol] | several | - | msbA [ECO111_0982] | -
PG160abcpp: Phosphatidylglycerol transport via ABC system (n-C16:0, periplasm) | ATP [cytosol] + H2O [cytosol] + Phosphatidylglycerol (dihexadecanoyl, n-C16:0) [cytosol] => ADP [cytosol] + H+ [cytosol] + Phosphatidylglycerol (dihexadecanoyl, n-C16:0) [periplasm] + Phosphate [cytosol] | several | - | msbA [ECO111_0982] | -
PG161abcpp: Phosphatidylglycerol transport via ABC system (n-C16:1, periplasm) | ATP [cytosol] + H2O [cytosol] + Phosphatidylglycerol (dihexadec-9-enoyl, n-C16:1) [cytosol] => ADP [cytosol] + H+ [cytosol] + Phosphatidylglycerol (dihexadec-9-enoyl, n-C16:1) [periplasm] + Phosphate [cytosol] | several | - | msbA [ECO111_0982] | -
PG180abcpp: Phosphatidylglycerol transport via ABC system (n-C18:0, periplasm) | ATP [cytosol] + H2O [cytosol] + Phosphatidylglycerol (dioctadecanoyl, n-C18:0) [cytosol] => ADP [cytosol] + H+ [cytosol] + Phosphatidylglycerol (dioctadecanoyl, n-C18:0) [periplasm] + Phosphate [cytosol] | several | - | msbA [ECO111_0982] | -
PG181abcpp: Phosphatidylglycerol transport via ABC system (n-C18:1, periplasm) | ATP [cytosol] + H2O [cytosol] + Phosphatidylglycerol (dioctadec-11-enoyl, n-C18:1) [cytosol] => ADP [cytosol] + H+ [cytosol] + Phosphatidylglycerol (dioctadec-11-enoyl, n-C18:1) [periplasm] + Phosphate [cytosol] | several | - | msbA [ECO111_0982] | -
PGP161abcpp: Phosphatidylglycerophosphate transport via ABC system (n-C16:1, periplasm) | ATP [cytosol] + H2O [cytosol] + Phosphatidylglycerophosphate (dihexadec-9-enoyl, n-C16:1) [cytosol] => ADP [cytosol] + H+ [cytosol] + Phosphatidylglycerophosphate (dihexadec-9-enoyl, n-C16:1) [periplasm] + Phosphate [cytosol] | several | - | msbA [ECO111_0982] | -
PGP120abcpp: Phosphatidylglycerophosphate transport via ABC system (n-C12:0, periplasm) | ATP [cytosol] + H2O [cytosol] + Phosphatidylglycerophosphate (didodecanoyl, n-C12:0) [cytosol] => ADP [cytosol] + H+ [cytosol] + Phosphatidylglycerophosphate (didodecanoyl, n-C12:0) [periplasm] + Phosphate [cytosol] | several | - | msbA [ECO111_0982] | -
PGP180abcpp: Phosphatidylglycerophosphate transport via ABC system (n-C18:0, periplasm) | ATP [cytosol] + H2O [cytosol] + Phosphatidylglycerophosphate (dioctadecanoyl, n-C18:0) [cytosol] => ADP [cytosol] + H+ [cytosol] + Phosphatidylglycerophosphate (dioctadecanoyl, n-C18:0) [periplasm] + Phosphate [cytosol] | several | - | msbA [ECO111_0982] | -
PNTOt4pp: Pantothenate sodium symporter (periplasm) | Sodium [periplasm] + (R)-Pantothenate [periplasm] => Sodium [cytosol] + (R)-Pantothenate [cytosol] | several | - | panF [ECO111_4085] | -
PGP181abcpp: Phosphatidylglycerophosphate transport via ABC system (n-C18:1, periplasm) | ATP [cytosol] + H2O [cytosol] + Phosphatidylglycerophosphate (dioctadec-11-enoyl, n-C18:1) [cytosol] => ADP [cytosol] + H+ [cytosol] + Phosphatidylglycerophosphate (dioctadec-11-enoyl, n-C18:1) [periplasm] + Phosphate [cytosol] | several | - | msbA [ECO111_0982] | -
PPALtpp: Propanal transport via channel (periplasm) | Propanal [cytosol] <=> Propanal [periplasm] | several | - | - | -
PROGLYabcpp: L-Prolinylglycine (Pro-Gly) transport via ABC system (periplasm) | ATP [cytosol] + H2O [cytosol] + L-Prolinylglycine [periplasm] => ADP [cytosol] + H+ [cytosol] + Phosphate [cytosol] + L-Prolinylglycine [cytosol] | several | - | dppA [ECO111_4360] and dppB [ECO111_4359] and dppC [ECO111_4358] and dppD [ECO111_4357] and dppF [ECO111_4356] | -
PPAt4pp: Na+/Propionate symporter (periplasm) | Sodium [periplasm] + Propionate (n-C3:0) [periplasm] => Sodium [cytosol] + Propionate (n-C3:0) [cytosol] | several | - | putP [ECO111_1204] | -
PROabcpp: L-proline transport via ABC system (periplasm) | ATP [cytosol] + H2O [cytosol] + L-Proline [periplasm] => ADP [cytosol] + H+ [cytosol] + Phosphate [cytosol] + L-Proline [cytosol] | several | - | proV [ECO111_3401] and proW [ECO111_3402] and proX [ECO111_3403] | -
PROt2rpp: L-proline reversible transport via proton symport (periplasm) | H+ [periplasm] + L-Proline [periplasm] <=> H+ [cytosol] + L-Proline [cytosol] | several | - | proP [ECO111_4981] | -
PROt4pp: Na+/Proline-L symporter (periplasm) | Sodium [periplasm] + L-Proline [periplasm] => Sodium [cytosol] + L-Proline [cytosol] | several | - | putP [ECO111_1204] | -
PSCLYSt2pp: Psicoselysine transport via proton symport (periplasm) | H+ [periplasm] + Psicoselysine [periplasm] => H+ [cytosol] + Psicoselysine [cytosol] | several | - | frlA [ECO111_4180] | -
PPPNt2rpp: 3-phenylpropionate transport via proton symport, reversible (periplasm) | H+ [periplasm] + Phenylpropanoate [periplasm] <=> H+ [cytosol] + Phenylpropanoate [cytosol] | several | - | hcaT [ECO111_3260] | -
PYDAMtpp: Pyridoxamine import | Pyridoxamine [periplasm] => Pyridoxamine [cytosol] | several | - | - | -
PYDXNtpp: Pyridoxine import | Pyridoxine [periplasm] => Pyridoxine [cytosol] | several | - | - | -
PTRCabcpp: Putrescine transport via ABC system (periplasm) | ATP [cytosol] + H2O [cytosol] + Putrescine [periplasm] => ADP [cytosol] + H+ [cytosol] + Phosphate [cytosol] + Putrescine [cytosol] | several | 3.6.3.31 | (potF [ECO111_0923] and potG [ECO111_0924] and potH [ECO111_0925] and potI [ECO111_0926]) or (potA [ECO111_1474] and potB [ECO111_1473] and potC [ECO111_1401] and potD [ECO111_1400]) or (ydcS [ECO111_1829] and ydcT [ECO111_1830] and ydcU [ECO111_1831] and ydcV [ECO111_1832]) | -
PTRCt2pp: Putrescine transport in via proton symport | H+ [periplasm] + Putrescine [periplasm] => H+ [cytosol] + Putrescine [cytosol] | several | - | puuP [ECO111_1679] | -
PYDXtpp: Pyridoxal import | Pyridoxal [periplasm] => Pyridoxal [cytosol] | several | - | - | -
QUIN2tpp: Quinate transport (periplasm) | Quinate [periplasm] <=> Quinate [cytosol] | several | - | - | -
RIBabcpp: D-ribose transport via ABC system (periplasm) | ATP [cytosol] + H2O [cytosol] + D-Ribose [periplasm] => ADP [cytosol] + H+ [cytosol] + Phosphate [cytosol] + D-Ribose [cytosol] | several | 3.6.3.17 | (yjfF and ytfQ [ECO111_5112] and ytfR [ECO111_5113] and ytfT [ECO111_5114]) or (rbsA [ECO111_4583] and rbsB [ECO111_4585] and rbsC [ECO111_4584] and rbsD [ECO111_4582]) | -
RMNtpp: L-rhamnose transport via proton symport (periplasm) | H+ [periplasm] + L-Rhamnose [periplasm] => H+ [cytosol] + L-Rhamnose [cytosol] | several | - | rhaT [ECO111_4731] | -
SBTptspp: D-sorbitol transport via PEP:Pyr PTS (periplasm) | Phosphoenolpyruvate [cytosol] + D-Sorbitol [periplasm] => Pyruvate [cytosol] + D-Sorbitol 6-phosphate [cytosol] | several | - | ptsH [ECO111_3145] and ptsI [ECO111_3146] and srlA [ECO111_3420] and srlB [ECO111_3422] and srlE [ECO111_3421] | -
SERt2rpp: L-serine reversible transport via proton symport (periplasm) | H+ [periplasm] + L-Serine [periplasm] <=> H+ [cytosol] + L-Serine [cytosol] | several | - | sdaC [ECO111_3521] or tdcC [ECO111_3940] | -
SERt4pp: L-serine via sodium symport (periplasm) | Sodium [periplasm] + L-Serine [periplasm] => Sodium [cytosol] + L-Serine [cytosol] | several | - | sstT [ECO111_3911] | -
SUCptspp: Sucrose transport via PEP:Pyr  (periplasm) | Phosphoenolpyruvate [cytosol] + Sucrose [periplasm] => Pyruvate [cytosol] + Sucrose 6-phosphate [cytosol] | several | - | crr [ECO111_3147] and murP [ECO111_3158] and ptsH [ECO111_3145] and ptsI [ECO111_3146] | -
SULFACabcpp: Sulfoacetate transport via ABC system (periplasm) | ATP [cytosol] + H2O [cytosol] + Sulfoacetate [periplasm] => ADP [cytosol] + H+ [cytosol] + Phosphate [cytosol] + Sulfoacetate [cytosol] | several | - | ssuA [ECO111_1004] and ssuB [ECO111_1001] and ssuC [ECO111_1002] | -
SKMt2pp: Shikimate transport in via proton symport (periplasm) | H+ [periplasm] + Shikimate [periplasm] => H+ [cytosol] + Shikimate [cytosol] | several | - | shiA | -
TARTt2_3pp: D-tartrate transport via proton symport (3 H) (periplasm) | 3 H+ [periplasm] + D-tartrate [periplasm] => 3 H+ [cytosol] + D-tartrate [cytosol] | several | - | dcuB [ECO111_4993] | -
TDSR1: Thiol:disulfide reductase (DsbC) | Protein disulfide isomerase II (oxidized) [periplasm] + Fused thiol:disulfide interchange protein (reduced) [cytosol] => Protein disulfide isomerase II (reduced) [periplasm] + Fused thiol:disulfide interchange protein (oxidized) [cytosol] | several | - | dsbC [ECO111_3631] and dipZ [ECO111_5077] | -
TDSR2: Thiol:disulfide reductase (DsbG) | Fused thiol:disulfide interchange protein (reduced) [cytosol] + Periplasmic disulfide isomerase/thiol-disulphide oxidase (oxidized) [periplasm] => Fused thiol:disulfide interchange protein (oxidized) [cytosol] + Periplasmic disulfide isomerase/thiol-disulphide oxidase (reduced) [periplasm] | several | - | dipZ [ECO111_5077] and dsbG [ECO111_0636] | -
THMDt2pp_copy1: Thymidine transport in via proton symport (periplasm) | H+ [periplasm] + Thymidine [periplasm] => H+ [cytosol] + Thymidine [cytosol] | several | - | nupC [ECO111_3129] or nupG [ECO111_3715] | -
THMDt2pp_copy2: Thymidine transport in via proton symport (periplasm) | H+ [periplasm] + Thymidine [periplasm] <=> H+ [cytosol] + Thymidine [cytosol] | several | - | xapB [ECO111_3135] | -
THMabcpp: Thiamine transport via ABC system (periplasm) | ATP [cytosol] + H2O [cytosol] + Thiamin [periplasm] => ADP [cytosol] + H+ [cytosol] + Phosphate [cytosol] + Thiamin [cytosol] | several | - | tbpA [ECO111_0070] and thiP [ECO111_0069] and thiQ [ECO111_0068] | -
THYMt3pp: Thymine transport out via proton antiport (periplasm) | H+ [periplasm] + Thymine [cytosol] => H+ [cytosol] + Thymine [periplasm] | several | - | - | -
TYRt2rpp: L-tyrosine reversible transport via proton symport (periplasm) | H+ [periplasm] + L-Tyrosine [periplasm] <=> H+ [cytosol] + L-Tyrosine [cytosol] | several | - | yddG [ECO111_1863] or tyrP [ECO111_2490] or aroP [ECO111_0113] or pheP [ECO111_0603] | -
TREptspp: Trehalose transport via PEP:Pyr PTS (periplasm) | Phosphoenolpyruvate [cytosol] + Trehalose [periplasm] => Pyruvate [cytosol] + Alpha,alpha'-Trehalose 6-phosphate [cytosol] | several | 2.7.1.69 | crr [ECO111_3147] and ptsH [ECO111_3145] and ptsI [ECO111_3146] and treB [ECO111_5125] | -
PHEMEabcpp: Protoheme transport via ABC system (periplasm) | ATP [cytosol] + H2O [cytosol] + Protoheme [cytosol] => ADP [cytosol] + H+ [cytosol] + Protoheme [periplasm] + Phosphate [cytosol] | several | 3.6.3.41 | ccmA [ECO111_2937] and ccmB [ECO111_2936] and ccmC [ECO111_2935] and ccmD [ECO111_2934] and ccmE [ECO111_2933] | -
TRPt2rpp: L-tryptophan reversible transport via proton symport (periplasm) | H+ [periplasm] + L-Tryptophan [periplasm] <=> H+ [cytosol] + L-Tryptophan [cytosol] | several | - | mtr [ECO111_3985] or tnaB [ECO111_4536] or yddG [ECO111_1863] or aroP [ECO111_0113] | -
UREAtpp: Urea transport via facilitate diffusion (periplasm) | Urea [periplasm] <=> Urea [cytosol] | several | - | glpF [ECO111_4750] | -
URIt2pp_copy1: Uridine transport in via proton symport (periplasm) | H+ [periplasm] + Uridine [periplasm] => H+ [cytosol] + Uridine [cytosol] | several | - | nupC [ECO111_3129] or nupG [ECO111_3715] | -
URIt2pp_copy2: Uridine transport in via proton symport (periplasm) | H+ [periplasm] + Uridine [periplasm] <=> H+ [cytosol] + Uridine [cytosol] | several | - | xapB [ECO111_3135] | -
URAt2pp_copy1: Uracil transport in via proton symport (periplasm) | H+ [periplasm] + Uracil [periplasm] => H+ [cytosol] + Uracil [cytosol] | several | - | uraA [ECO111_3221] | -
URAt2pp_copy2: Uracil transport in via proton symport (periplasm) | H+ [periplasm] + Uracil [periplasm] <=> H+ [cytosol] + Uracil [cytosol] | several | - | ycdG [ECO111_1195] | -
VALabcpp: L-valine transport via ABC system (periplasm) | ATP [cytosol] + H2O [cytosol] + L-Valine [periplasm] => ADP [cytosol] + H+ [cytosol] + Phosphate [cytosol] + L-Valine [cytosol] | several | - | livF [ECO111_4262] and livG [ECO111_4263] and livH [ECO111_4265] and livJ [ECO111_4268] and livM [ECO111_4264] | -
VALt2rpp: L-valine reversible transport via proton symport (periplasm) | H+ [periplasm] + L-Valine [periplasm] <=> H+ [cytosol] + L-Valine [cytosol] | several | - | brnQ [ECO111_0430] or (ygaH [ECO111_3406] and ygaZ [ECO111_3405]) | -
PHEt2rpp: L-phenylalanine reversible transport via proton symport (periplasm) | H+ [periplasm] + L-Phenylalanine [periplasm] <=> H+ [cytosol] + L-Phenylalanine [cytosol] | several | - | yddG [ECO111_1863] or aroP [ECO111_0113] or pheP [ECO111_0603] | -
XANt2pp: Xanthine transport in via proton symport (periplasm) | H+ [periplasm] + Xanthine [periplasm] => H+ [cytosol] + Xanthine [cytosol] | several | - | yicE [ECO111_4477] or ygfO [ECO111_3620] | -
XANtpp: Xanthine reversible transport (periplasm) | Xanthine [periplasm] <=> Xanthine [cytosol] | several | - | - | -
XTSNt2rpp: Xanthosine transport via proton symport (periplasm) | H+ [periplasm] + Xanthosine [periplasm] <=> H+ [cytosol] + Xanthosine [cytosol] | several | - | xapB [ECO111_3135] | -
XYLUt2pp: L-xylulose transport in via proton symport (periplasm) | H+ [periplasm] + L-Xylulose [periplasm] => H+ [cytosol] + L-Xylulose [cytosol] | several | - | yiaM [ECO111_4397] and yiaN [ECO111_4398] and yiaO [ECO111_4399] | -
XYLabcpp: D-xylose transport via ABC system (periplasm) | ATP [cytosol] + H2O [cytosol] + D-Xylose [periplasm] => ADP [cytosol] + H+ [cytosol] + Phosphate [cytosol] + D-Xylose [cytosol] | several | - | xylF [ECO111_4386] and xylG [ECO111_4387] and xylH [ECO111_4388] | -
XYLt2pp: D-xylose transport in via proton symport (periplasm) | H+ [periplasm] + D-Xylose [periplasm] => H+ [cytosol] + D-Xylose [cytosol] | several | - | xylE [ECO111_4853] | -
HEXt2rpp: Hexanoate transport via proton symport, reversible (periplasm) | H+ [periplasm] + Hexanoate (n-C6:0) [periplasm] <=> H+ [cytosol] + Hexanoate (n-C6:0) [cytosol] | several | - | - | -
DXYLUDtpp: 1-deoxy-d-xyluose transport | 1-deoxy-D-xylulose [periplasm] + H+ [periplasm] => 1-deoxy-D-xylulose [cytosol] + H+ [cytosol] | several | - | - | -
4HTHRtrpp: 4-hydroxy-L-threonine transport | 4-Hydroxy-L-threonine [periplasm] + H+ [periplasm] <=> 4-Hydroxy-L-threonine [cytosol] + H+ [cytosol] | several | - | tdcC [ECO111_3940] | -
ACGALptspp: N-Acetyl-D-galactosamine transport via PEP:Pyr PTS  (periplasm) | N-Acetyl-D-galactosamine [periplasm] + Phosphoenolpyruvate [cytosol] => N Acetyl D galactosamine 6 phosphate [cytosol] + Pyruvate [cytosol] | several | - | ECO103_3878 and ECO103_3879 and ECO103_3880 and ECO103_3881 and ECO103_3882 | -
ARBabcpp: L-arabinose transport via ABC system (periplasm) | L-Arabinose [periplasm] + ATP [cytosol] + H2O [cytosol] => ADP [cytosol] + L-Arabinose [cytosol] + H+ [cytosol] + Phosphate [cytosol] | several | 3.6.3.17 | araF [ECO111_2484] and araG [ECO111_2483] and araH [ECO111_2482] | -
ARBt2rpp: L-arabinose transport via proton symport (periplasm) | L-Arabinose [periplasm] + H+ [periplasm] <=> L-Arabinose [cytosol] + H+ [cytosol] | several | - | araE [ECO111_3570] | -
ARBt3ipp: L-arabinose transport via proton antiport (periplasm) | L-Arabinose [cytosol] + H+ [periplasm] => L-Arabinose [periplasm] + H+ [cytosol] | several | - | ydeA [ECO111_1925] | -
ARGAGMt7pp: Arginine/agmatine antiport (periplasm) | Agmatine [cytosol] + L-Arginine [periplasm] <=> Agmatine [periplasm] + L-Arginine [cytosol] | several | - | adiC [ECO111_4985] | -
ARGORNt7pp: Arginine/ornithine antiporter (periplasm) | L-Arginine [periplasm] + Ornithine [cytosol] <=> L-Arginine [cytosol] + Ornithine [periplasm] | several | - | ydgI [ECO111_2074] | -
ARGt3pp: L-arginine transport out via proton antiport (cytoplasm to periplasm) | L-Arginine [cytosol] + H+ [periplasm] => L-Arginine [periplasm] + H+ [cytosol] | several | - | argO [ECO111_3659] | -
ARGabcpp: L-arginine transport via ABC system (periplasm) | L-Arginine [periplasm] + ATP [cytosol] + H2O [cytosol] => ADP [cytosol] + L-Arginine [cytosol] + H+ [cytosol] + Phosphate [cytosol] | several | 3.6.3.21 | (argT [ECO111_3058] and HisM [ECO111_3055] and hisP [ECO111_3054] and hisQ [ECO111_3056]) or (artI [ECO111_0932] and artJ [ECO111_0929] and artM [ECO111_0930] and artP [ECO111_0933] and artQ [ECO111_0931]) | -
ORNabcpp: Ornithine transport via ABC system (periplasm) | ATP [cytosol] + H2O [cytosol] + Ornithine [periplasm] => ADP [cytosol] + H+ [cytosol] + Ornithine [cytosol] + Phosphate [cytosol] | several | 3.6.3.21 | argT [ECO111_3058] and HisM [ECO111_3055] and hisP [ECO111_3054] and hisQ [ECO111_3056] | -
CITt3pp: Citrate transport out via proton antiport (periplasm) | Citrate [cytosol] + H+ [periplasm] => Citrate [periplasm] + H+ [cytosol] | several | - | - | -
CITt7pp: Citrate transport via succinate antiport (periplasm) | Citrate [periplasm] + Succinate [cytosol] => Citrate [cytosol] + Succinate [periplasm] | several | - | citT [ECO111_0643] | -
TARTRt7pp: Tartrate/succinate antiporter (periplasm) | Succinate [cytosol] + L-tartrate [periplasm] <=> Succinate [periplasm] + L-tartrate [cytosol] | several | - | ygjE [ECO111_3886] | -
SUCCt2_2pp: Succinate transport via proton symport (2 H) (periplasm) | 2 H+ [periplasm] + Succinate [periplasm] => 2 H+ [cytosol] + Succinate [cytosol] | several | - | dctA [ECO111_4342] | -
SUCTARTtpp: Succinate:D-tartrate antiporter (periplasm) | Succinate [cytosol] + D-tartrate [periplasm] => Succinate [periplasm] + D-tartrate [cytosol] | several | - | dcuB [ECO111_4993] | - Closed in the default model.
SUCCt2_3pp: Succintate transport via proton symport (3 H) (periplasm) | 3 H+ [periplasm] + Succinate [periplasm] => 3 H+ [cytosol] + Succinate [cytosol] | several | - | dcuB [ECO111_4993] or dcuA [ECO111_5075] | -
SUCASPtpp: Succinate:aspartate antiporter (periplasm) | L-Aspartate [periplasm] + Succinate [cytosol] => L-Aspartate [cytosol] + Succinate [periplasm] | several | - | dcuA [ECO111_5075] or dcuB [ECO111_4993] or dcuC [ECO111_0652] | - Closed in the default model.
SUCCt3pp: Succinate transport out via proton antiport (periplasm) | H+ [periplasm] + Succinate [cytosol] => H+ [cytosol] + Succinate [periplasm] | several | - | - | -
SUCFUMtpp: Succinate:fumarate antiporter (periplasm) | Fumarate [periplasm] + Succinate [cytosol] => Fumarate [cytosol] + Succinate [periplasm] | several | - | dcuB [ECO111_4993] or dcuC [ECO111_0652] or dcuA [ECO111_5075] | - Closed in the default model.
SUCMALtpp: Succinate:malate antiporter (periplasm) | L-Malate [periplasm] + Succinate [cytosol] => L-Malate [cytosol] + Succinate [periplasm] | several | - | dcuA [ECO111_5075] or dcuB [ECO111_4993] or dcuC [ECO111_0652] | - Closed in the default model.
MALt3pp: L-malate transport out via proton antiport (periplasm) | H+ [periplasm] + L-Malate [cytosol] => H+ [cytosol] + L-Malate [periplasm] | several | - | - | -
MALt2_2pp: Malate transport via proton symport (2 H) (periplasm) | 2 H+ [periplasm] + L-Malate [periplasm] => 2 H+ [cytosol] + L-Malate [cytosol] | several | - | dctA [ECO111_4342] | -
MALt2_3pp: Malate transport via proton symport (3 H) (periplasm) | 3 H+ [periplasm] + L-Malate [periplasm] => 3 H+ [cytosol] + L-Malate [cytosol] | several | - | dcuB [ECO111_4993] or dcuA [ECO111_5075] | -
CRNDabcpp: D-carnitine transport via ABC system (periplasm) | ATP [cytosol] + D-Carnitine [periplasm] + H2O [cytosol] => ADP [cytosol] + D-Carnitine [cytosol] + H+ [cytosol] + Phosphate [cytosol] | several | - | proV [ECO111_3401] and proW [ECO111_3402] and proX [ECO111_3403] | -
CRNDt2rpp: D-carnitine outward transport (H+ antiport) | D-Carnitine [periplasm] + H+ [periplasm] <=> D-Carnitine [cytosol] + H+ [cytosol] | several | - | proP [ECO111_4981] | -
CRNt8pp: L-carnitine/D-carnitine antiporter (periplasm) | D-Carnitine [cytosol] + L-Carnitine [periplasm] => D-Carnitine [periplasm] + L-Carnitine [cytosol] | several | - | caiT [ECO111_0041] | -
CYSabc2pp: L-cysteine export via ABC system (cytoplasm to periplasm) | ATP [cytosol] + L-Cysteine [cytosol] + H2O [cytosol] => ADP [cytosol] + L-Cysteine [periplasm] + H+ [cytosol] + Phosphate [cytosol] | several | 3.6.3.21 | cydC [ECO111_0954] and cydD [ECO111_0955] | -
CYSabcpp: L-cysteine uptake via ABC system (periplasm) | ATP [cytosol] + L-Cysteine [periplasm] + H2O [cytosol] => ADP [cytosol] + L-Cysteine [cytosol] + H+ [cytosol] + Phosphate [cytosol] | several | 3.6.3.21 | - | -
CYStpp: L-cysteine export via facilitated transport | L-Cysteine [cytosol] => L-Cysteine [periplasm] | several | - | eamB or eamA [ECO111_1936] | -
FORt2pp: Formate transport via proton symport (uptake only, periplasm) | Formate [periplasm] + H+ [periplasm] => Formate [cytosol] + H+ [cytosol] | several | - | focA [ECO111_0972] or focB [ECO111_3216] | -
FORtppi: Formate transport via diffusion (cytoplasm to periplasm) | Formate [cytosol] => Formate [periplasm] | several | - | focA [ECO111_0972] or focB [ECO111_3216] | -
GTHRDabc2pp: Glutathione export via ABC system (cytoplasm to periplasm) | ATP [cytosol] + Reduced glutathione [cytosol] + H2O [cytosol] => ADP [cytosol] + Reduced glutathione [periplasm] + H+ [cytosol] + Phosphate [cytosol] | several | - | cydC [ECO111_0954] and cydD [ECO111_0955] | -
GTHRDabcpp: Reduced glutathione via ABC system (periplasm) | ATP [cytosol] + Reduced glutathione [periplasm] + H2O [cytosol] => ADP [cytosol] + Reduced glutathione [cytosol] + H+ [cytosol] + Phosphate [cytosol] | several | - | gsiA [ECO111_0897] and gsiB [ECO111_0898] and gsiC [ECO111_0899] and gsiD [ECO111_0900] | -
LCTSt3ipp: Lactose transport via proton aniport (periplasm) | H+ [periplasm] + Lactose [cytosol] => H+ [cytosol] + Lactose [periplasm] | several | - | setB [ECO111_2888] or setA [ECO111_0073] or ydeA [ECO111_1925] | -
LCTStpp: Lactose transport via proton symport (periplasm) | H+ [periplasm] + Lactose [periplasm] <=> H+ [cytosol] + Lactose [cytosol] | several | - | lacY [ECO111_0379] | -
LYSabcpp: L-lysine transport via ABC system (periplasm) | ATP [cytosol] + H2O [cytosol] + L-Lysine [periplasm] => ADP [cytosol] + H+ [cytosol] + L-Lysine [cytosol] + Phosphate [cytosol] | several | 3.6.3.21 | argT [ECO111_3058] and HisM [ECO111_3055] and hisP [ECO111_3054] and hisQ [ECO111_3056] | -
LYSt3pp: L-lysine transport out via proton antiport (cytoplasm to periplasm) | H+ [periplasm] + L-Lysine [cytosol] => H+ [cytosol] + L-Lysine [periplasm] | several | - | argO [ECO111_3659] | -
LYSt2pp: L-lysine transport in via proton symport (periplasm) | H+ [periplasm] + L-Lysine [periplasm] => H+ [cytosol] + L-Lysine [cytosol] | several | - | lysP [ECO111_2873] | -
MELIBt2pp: Melibiose transport in via symport (periplasm) | H+ [periplasm] + Melibiose [periplasm] => H+ [cytosol] + Melibiose [cytosol] | several | - | melB [ECO111_4990] | -
MELIBt3ipp: Melibiose transport in via antiport (periplasm) | H+ [periplasm] + Melibiose [cytosol] => H+ [cytosol] + Melibiose [periplasm] | several | - | ydeA [ECO111_1925] | -
SPMDabcpp: Spermidine transport via ABC system (periplasm) | ATP [cytosol] + H2O [cytosol] + Spermidine [periplasm] => ADP [cytosol] + H+ [cytosol] + Phosphate [cytosol] + Spermidine [cytosol] | several | 3.6.3.31 | (potA [ECO111_1474] and potB [ECO111_1473] and potC [ECO111_1401] and potD [ECO111_1400]) or (ydcS [ECO111_1829] and ydcT [ECO111_1830] and ydcU [ECO111_1831] and ydcV [ECO111_1832]) | -
SPMDt3pp: Spermidine transport out via proton antiport (periplasm) | H+ [periplasm] + Spermidine [cytosol] => H+ [cytosol] + Spermidine [periplasm] | several | - | mdtI [ECO111_2068] and mdtJ [ECO111_2069] | -
THRabcpp: L-threonine transport via ABC system (periplasm) | ATP [cytosol] + H2O [cytosol] + L-Threonine [periplasm] => ADP [cytosol] + H+ [cytosol] + Phosphate [cytosol] + L-Threonine [cytosol] | several | - | livF [ECO111_4262] and livG [ECO111_4263] and livH [ECO111_4265] and livJ [ECO111_4268] and livM [ECO111_4264] | -
THRt2pp: L-threonine efflux transport via proton antiport (periplasm) | H+ [periplasm] + L-Threonine [cytosol] => H+ [cytosol] + L-Threonine [periplasm] | several | - | rhtA [ECO111_0874] or rhtC [ECO111_4651] | -
THRt2rpp: L-threonine reversible transport via proton symport (periplasm) | H+ [periplasm] + L-Threonine [periplasm] <=> H+ [cytosol] + L-Threonine [cytosol] | several | - | tdcC [ECO111_3940] | -
THRt4pp: L-threonine  via sodium symport (periplasm) | Sodium [periplasm] + L-Threonine [periplasm] => Sodium [cytosol] + L-Threonine [cytosol] | several | - | sstT [ECO111_3911] | -
DARBt2rpp: D-arabinose transport via proton symport (periplasm) | D Arabinose [periplasm] + H+ [periplasm] <=> D Arabinose [cytosol] + H+ [cytosol] | several | - | araE [ECO111_3570] | -
DARBt3ipp: D-arabinose transport via proton antiport (periplasm) | D Arabinose [cytosol] + H+ [periplasm] => D Arabinose [periplasm] + H+ [cytosol] | several | - | ydeA [ECO111_1925] | -
DARBabcpp: D-arabinose transport via ABC system (periplasm) | D Arabinose [periplasm] + ATP [cytosol] + H2O [cytosol] => ADP [cytosol] + D Arabinose [cytosol] + H+ [cytosol] + Phosphate [cytosol] | several | - | araF [ECO111_2484] and araG [ECO111_2483] and araH [ECO111_2482] | -